Pathway: L-arginine degradation via AST pathway
Organism: Acinetobacter baumannii (strain AB0057)

Class: Amino-acid degradation

Sub-pathway: L-glutamate and succinate from L-arginine
Step 2 of 5: N-succinylarginine dihydrolase, gene astB (AB57_3584), UniProt B7IA89, EC 3.5.3.23
  N(2)-succinyl-L-arginine + 2 H2O + 2 H(+) = N(2)-succinyl-L-ornithine + 2 NH4(+) + CO2 [RHEA:19533]
  Function: Catalyzes the hydrolysis of N(2)-succinylarginine into N(2)-succinylornithine, ammonia and CO(2).
  Evidence for the pathway: by sequence model
Step 5 of 5: Succinylglutamate desuccinylase, gene astE (AB57_3583), UniProt B7IA88, EC 3.5.1.96
  N-succinyl-L-glutamate + H2O = L-glutamate + succinate [RHEA:15169]
  Cofactors: Zn(2+)
  Evidence for the pathway: by sequence model
